MNXR123479: 6-O-trans-methoxy-mycolyl-trehalose-6-phosphatase

Reaction: 6-O-trans-methoxy-mycolyl-trehalose 6-phosphate + H2O = trehalose-trans-methoxy-mono-mycolate + phosphate
Mass and charge balanced.
EC numbers: 3.1.3.12 (trehalose-phosphatase)

The same reaction in each source database:
- MetaCyc RXN1G-1437: 6-O-trans-methoxy-mycolyl-trehalose 6-phosphate + H2O => trehalose-trans-methoxy-mono-mycolate + phosphate
- ModelSEED rxn26562 (6-O-trans-methoxy-mycolyl-trehalose-6-phosphatase; RXN1G-1437.c): H2O + 6-O-trans-methoxy-mycolyl-trehalose-6-phosphate = Phosphate + trehalose-trans-methoxy-mono-mycolate
- ModelSEED rxn38562 (6-O-trans-methoxy-mycolyl-trehalose-6-phosphatase; RXN1G-1437.e): H2O + 6-O-trans-methoxy-mycolyl-trehalose-6-phosphate = Phosphate + trehalose-trans-methoxy-mono-mycolate
